Organism: Escherichia coli K-12 MG1655
Source: EcoCyc 27.1

Reaction steps:
1. ATP + UMP => ADP + UDP (EC 2.7.4.22, 2.7.4.14)
   enzyme: UMP kinase, encoded by pyrH (b0171); activated by GTP (allosteric); inhibited by UTP (competitive); Km UMP 50 µM, ATP 120 µM; evidence: experimental, PMID 7711027, 9457846, 15857829, 18945668, 19071117. Note: Enzymatic activity in the reverse direction is low in vitro (3 U/mg vs. 155 U/mg in the forward direction) [PMID 7711027].
2. UDP + ATP => UTP + ADP (EC 2.7.4.6)
   enzyme: UDP kinase, encoded by ndk (b2518); evidence: experimental, PMID 214126
   enzyme: UDP kinase, encoded by adk (b0474); inhibited by AMP; evidence: experimental, PMID 8650159
3. ATP + UTP + L-glutamine + H2O => 2 H+ + ADP + phosphate + CTP + L-glutamate (EC 6.3.4.2)
   enzyme: CTP synthetase, encoded by pyrG (b2780); cofactors: Mg2+; activated by GTP (allosteric); inhibited by L-glutamate-5-semialdehyde (mixed), 2-thiouridine 5'-triphosphate (competitive), CTP (competitive), NADPH, gemcitabine 5'-triphosphate (competitive), GTP (allosteric), NADH, thiourea dioxide (irreversible), L-glutamate-5-semialdehyde; Km ammonia 2000 µM, L-glutamine 300 µM, L-glutamine 320 µM, ammonia 2080 µM, L-glutamine 240 µM, ammonia 1700 µM, ammonia 2150 µM, ammonia 27000 µM, L-glutamine 354 µM, ATP 116 µM, UTP 71 µM, L-glutamine 170 µM; kcat ammonia 13 /s, L-glutamine 6.6 /s, ammonia 9.4 /s, L-glutamine 5.4 /s, ammonia 7.8 /s, ammonia 9.5 /s, UTP 5.1 /s, ATP 12.8 /s, L-glutamine 6.1 /s, UTP 5 /s, UTP 13.7 /s; evidence: experimental, PMID 2933396, 2532543, 6751817, 3514618, 3298209, 1303749, 7779798, 11336655, 12383057, 12752439, 15158730, 15511226, 16216072, 16427816, 18003612, 25030911, 8385490, 27571563, 27643605, 29501573. Note: Early assays of the enzymatic activity (e.g. [PMID 13367044, 13692169, 4862983, 5256410, 5411547, 4940761, 4940762, 4550559, 4550560, 6349684]) were performed with enzyme purified from E. coli B.  Kinetic parameters of the enzyme differ depending on the presence or absence of GTP. Parameters measured in the presence of 0.2 mM GTP are shown here [PMID 2532543]. It was later shown that GTP begins to act as an allosteric inhibitor at concentrations above 0.15 mM, inhibiting both glutamine- and ammonia-dependent CTP synthesis, but not the intrinsic glutaminase activity [PMID 15158730]. Kinetic constants, including Hill coefficients and EC/IC50 for CTP and GTP, have been measured using an optimized assay [PMID 27571563].

Genes (4): pyrH, ndk, adk, pyrG

Pathway name: UTP and CTP de novo biosynthesis

Identifier: PWY-7176
Pathway class: Pyrimidine Ribonucleotides De Novo Biosynthesis
Part of: superpathway of pyrimidine deoxyribonucleotides de novo biosynthesis; superpathway of pyrimidine nucleobases salvage; superpathway of pyrimidine ribonucleosides salvage; superpathway of pyrimidine ribonucleotides de novo biosynthesis
Linked pathways: CTP -> pyrimidine deoxyribonucleotides de novo biosynthesis I; UMP -> pyrimidine nucleobases salvage I -> UMP biosynthesis I

Summary:
General Background

The de novo pyrimidine nucleotide biosynthetic pathway converts bicarbonate, L-glutamine, L-aspartate and 5-phospho-α-D-ribose 1-diphosphate (PRPP) to the pyrimidine ribonucleotide uridine 5'-phosphate (UMP), as shown in the pathway link to UMP biosynthesis I at the beginning of this pathway. UMP can subsequently be converted to other pyrimidine ribonucleotides as shown in this pathway.

About This Pathway

Uridine-5'-phosphate (UMP) is converted to UDP and then to UTP by two kinase reactions. The first is a specific kinase encoded by pyrH and the second is a nonspecific kinase encoded by ndk. CTP is synthesized from UTP in an amination reaction involving CTP synthetase, a glutamine amidotransferase encoded by pyrG.

Uridylate kinase (UMP kinase) controls the de novo synthesis of other pyrimidine nucleotides. The E. coli enzyme is highly regulated by UTP inhibition and GTP activation. Feedback inhibition by UTP is important for an optimal response to nutritional conditions such as growth on orotate [PMID 23903661]. Bacterial UMP kinases are potential targets for drug development due their differing specificity and structure from animal CMP/UMP kinases [PMID 19071117]. CTP synthetase is also highly regulated and is of interest as a drug target [PMID 18003612].

In enteric bacteria the pyrimidine biosynthetic genes are scattered on the chromosome and may be a single transcriptional unit or part of a small operon. They have their own regulatory mechanisms and are not regulated by a common repressor. 

Review: Jensen, K.F., G. Dandanell, B. Hove-Jensen and M. Willemoes (2008) "Nucleotides, Nucleosides and Nucleobases" EcoSal 3.6.2
